Reaction: 1-(1-Alkenyl)-sn-glycero-3-phosphocholine (MNXM1107885) + H2O (WATER) = sn-glycerol 3-phosphocholine (MNXM1369256) + an aldehyde (MNXM277)
Not balanced or not checked.
Compounds:
- 1-(1-Alkenyl)-sn-glycero-3-phosphocholine (MNXM1107885; keggC:C04517), C10H22NO6P*, charge 1, SMILES [*]/C=C\OC[C@@H](O)COP(=O)(O)OCC[N+](C)(C)C
- H2O (WATER; mnx:WATER), H2O, charge 0, SMILES [H]O[H]
- sn-glycerol 3-phosphocholine (MNXM1369256; chebi:16870), C8H20NO6P, charge 0, SMILES C[N+](C)(C)CCOP(=O)([O-])OC[C@H](O)CO
- an aldehyde (MNXM277; chebi:17478), CHO*, charge 0, SMILES [*]C=O

The same reaction in each source database:
- KEGG: 1-(1-Alkenyl)-sn-glycero-3-phosphocholine + H2O <=> Aldehyde + sn-Glycero-3-phosphocholine

Names: 1-(1-alkenyl)-sn-glycero-3-phosphocholine aldehydohydrolase; lysoplasmalogenase
EC numbers: 3.3.2.2 (lysoplasmalogenase)
Source identifiers: KEGG R02745
MetaNetX MNXR147782
